# Thioester bond
Organism: Homo sapiens
Source: UniProt keyword, keyword

Members (12):
1. 2, A2M, A2ML1, C3, C4A, C4B, CD109, INSIG2, PEX5, PZP, SOAT2, TRAF3